SBML model, repository egonw/xenobiotic-metabolism: WP3871

Publication: PMID 21843514, PMID 16945988, PMID 17687269, PMID 1676665, PMID 9353388, PMID 2112956, PMID 8168173, PMID 15761113, PMID 18838507, PMID 1988037, PMID 14597963

Valproic acid is a drug used for treatment and management of seizure disorders, mania and prophylactic treatment of migraine headache. In epileptics, valproic acid is used to control absence seizures, tonic-clonic seizures (grand mal), complex partial seizures, and the seizures associated with Lennox-Gastaut syndrome. Valproic Acid dissociates to the valproate ion in the gastrointestinal tract and then binds to and inhibits GABA transaminase. The drug's anticonvulsant activity may be related to increased brain concentrations of gamma-aminobutyric acid (GABA), an inhibitory neurotransmitter in the CNS, by inhibiting enzymes that catabolize GABA or block the reuptake of GABA into glia and nerve endings. Valproic Acid may also work by suppressing repetitive neuronal firing through inhibition of voltage-sensitive sodium channels. It is also a histone deacetylase inhibitor. Valproic acid has also been shown to be an inhibitor of an enzyme called histone deacetylase 1 (HDAC1). HDAC1 is needed for HIV to remain in infected cells. A study published in August 2005 revealed that patients treated with valproic acid in addition to highly active antiretroviral therapy (HAART) showed a 75% reduction in latent HIV infection. Source: description from http://www.drugbank.ca/drugs/DB00313 Metabolic pathway from: http://smpdb.ca/view/SMP00635
Proteins on this pathway have targeted assays available via the [https://assays.cancer.gov/available_assays?wp_id=WP3871 CPTAC Assay Portal].
[CONVERSION:ide1e0c97c] Curved connections are not supported. [Label:a7bfe] Label cannot be part of reaction. Tranforming to Unknown [Complex:d7d49] Empty element is invalid


Species
- CYP2B6: symbol species_0; initial 0; Ensembl ENSG00000197408
- GABA: symbol species_1; initial 0; HMDB HMDB0000112
- Uridine 5'-diphosphate: symbol species_2; initial 0; HMDB HMDB0000295
- 2,3-diene-Valproic acid-CoA: symbol species_3; initial 0; HMDB HMDB0060723
- ac43b: symbol species_4; initial 0
- 3-Hydroxyvalproic acid CoA: symbol species_5; initial 0; HMDB HMDB0060744
- HDAC1: symbol species_6; initial 0; Ensembl ENSG00000116478
- 2-Propylglutaric acid: symbol species_7; initial 0; HMDB HMDB0060684
- ACADSB: symbol species_8; initial 0; Ensembl ENSG00000196177
- EHHADH: symbol species_9; initial 0; Ensembl ENSG00000113790
- CYP2B6: symbol species_10; initial 0; Ensembl ENSG00000197408
- 4-Hydroxyvalproic acid: symbol species_11; initial 0; HMDB HMDB0013900
- 2-ene-Valproic acid CoA: symbol species_12; initial 0; HMDB HMDB0060714
- cd191: symbol species_13; initial 0
- Valproic acid glucuronide: symbol species_14; initial 0; HMDB HMDB0000901
- CYP2C9: symbol species_15; initial 0; Ensembl ENSG00000138109
- 3-oxo-Valproic acid CoA: symbol species_16; initial 0; HMDB HMDB0060749
- re-uptake 
of GABA: symbol species_17; initial 0
- UGT1A3: symbol species_18; initial 0; Ensembl ENSG00000243135
- Uridine diphosphate glucuronic acid: symbol species_19; initial 0; HMDB HMDB0000935
- ABAT: symbol species_20; initial 0; Ensembl ENSG00000183044
- 3-ene-Valproic acid CoA: symbol species_21; initial 0; HMDB HMDB0060740
- CYP2A6: symbol species_22; initial 0; Ensembl ENSG00000255974
- Valproic acid: symbol species_23; initial 0; HMDB HMDB0001877
- 3-Oxovalproic acid: symbol species_24; initial 0; HMDB HMDB0060685
- 4-ene-Valproic acid CoA: symbol species_25; initial 0; HMDB HMDB0060762
- CYP2A6: symbol species_26; initial 0; Ensembl ENSG00000255974
- HADHA: symbol species_27; initial 0; Ensembl ENSG00000084754
- 2-Propyl-2,4-pentadienoic acid: symbol species_28; initial 0; HMDB HMDB0060682
- 4-ene-Valproic acid: symbol species_29; initial 0; HMDB HMDB0013897
- Propionyl-CoA: symbol species_30; initial 0; HMDB HMDB0001275
- 5-Hydroxyvalproic acid: symbol species_31; initial 0; HMDB HMDB0013898
- Pentanoyl-CoA: symbol species_32; initial 0; HMDB HMDB0013037
- HADHB: symbol species_33; initial 0; Ensembl ENSG00000138029
- CYP2A6: symbol species_34; initial 0; Ensembl ENSG00000255974
- CYP2C9: symbol species_35; initial 0; Ensembl ENSG00000138109
- IVD: symbol species_36; initial 0; Ensembl ENSG00000128928
- fbee4: symbol species_37; initial 0
- 2-n-Propyl-4-oxopentanoic acid: symbol species_38; initial 0; HMDB HMDB0060683
- Valproic acid CoA: symbol species_39; initial 0; HMDB HMDB0060877
- 3-Hydroxyvalproic acid: symbol species_40; initial 0; HMDB HMDB0013899
- HSD17B10: symbol species_41; initial 0; Ensembl ENSG00000072506
- ACSM1: symbol species_42; initial 0; Ensembl ENSG00000166743

Reactions
1. ida3dac828 (biochemical reaction): 5-Hydroxyvalproic acid => 2-Propylglutaric acid
2. id4144e0f6 (biochemical reaction): 3-Hydroxyvalproic acid CoA => 3-oxo-Valproic acid CoA
   catalyst: HSD17B10
3. id2f648ebb (biochemical reaction): Valproic acid => 3-Hydroxyvalproic acid
   catalyst: CYP2A6 (species_34)
4. idbfe334c8 (biochemical reaction): Valproic acid => 5-Hydroxyvalproic acid
   catalyst: ac43b
5. idf63499af (biochemical reaction): Valproic acid => 4-Hydroxyvalproic acid
   catalyst: ac43b
6. id8fa4bd83 (biochemical reaction): Valproic acid => Valproic acid CoA
   catalyst: ACSM1
7. idbeebe9d5 (biochemical reaction): 3-Hydroxyvalproic acid => 3-Oxovalproic acid
8. id5d7d6e91 (biochemical reaction): Valproic acid => 3-ene-Valproic acid CoA
9. id55e9f5ed (biochemical reaction): 3-Hydroxyvalproic acid CoA => Pentanoyl-CoA
   catalyst: cd191
10. id73e3d248 (biochemical reaction): 4-ene-Valproic acid => 2-Propyl-2,4-pentadienoic acid
11. ide1e0c97c (biochemical reaction): Uridine diphosphate glucuronic acid => Uridine 5'-diphosphate
12. ide557227e (biochemical reaction): 3-ene-Valproic acid CoA => 2,3-diene-Valproic acid-CoA
13. ide2b8bfdf: Valproic acid => re-uptake 
of GABA
14. idc32b731 (biochemical reaction): 4-ene-Valproic acid => 4-ene-Valproic acid CoA
   catalyst: ACADSB
15. id1995c725 (biochemical reaction): ABAT => GABA
16. id60644b66 (biochemical reaction): Valproic acid CoA => 2-ene-Valproic acid CoA
   catalysts: ACADSB, IVD
17. idffad02b4 (biochemical reaction): 3-Hydroxyvalproic acid CoA => Propionyl-CoA
   catalyst: cd191
18. id982c5e06 (biochemical reaction): Valproic acid => 4-ene-Valproic acid
   catalyst: fbee4
19. id2cfa5fb5: Valproic acid => HDAC1
20. idf3769eec (biochemical reaction): 2-ene-Valproic acid CoA => 3-ene-Valproic acid CoA
21. id65ba893d: Valproic acid => ABAT
22. ided6fe93b (biochemical reaction): 4-ene-Valproic acid CoA => 2,3-diene-Valproic acid-CoA
23. idc199ade6 (biochemical reaction): 2-ene-Valproic acid CoA => 3-Hydroxyvalproic acid CoA
   catalyst: EHHADH
24. idc99fbf31 (biochemical reaction): Valproic acid => Valproic acid glucuronide
   catalyst: UGT1A3